MNXR106235: 20-hydroxy-arachidonate exchange

Reaction: 20-hydroxy-(5Z,8Z,11Z,14Z)-eicosatetraenoate (MNXM732711) [side 1] = 20-hydroxy-(5Z,8Z,11Z,14Z)-eicosatetraenoate (MNXM732711) [side 2]
Mass and charge balanced. Transport between compartments.
Compounds:
- 20-hydroxy-(5Z,8Z,11Z,14Z)-eicosatetraenoate (MNXM732711; chebi:76624), C20H31O3, charge -1, SMILES O=C([O-])CCC/C=C\C/C=C\C/C=C\C/C=C\CCCCCO

The same reaction in each source database:
- BiGG EX_wharachd_e (20-hydroxy-arachidonate exchange): W-hydroxyl arachidonic acid [model boundary] = W-hydroxyl arachidonic acid [extracellular]
- BiGG r2346 (Organic anion transporter 5 Utilized transport): W-hydroxyl arachidonic acid [cytosol] = W-hydroxyl arachidonic acid [extracellular]
- VMH WHARACHDtd: w-hydroxyl arachidonic acid [cytosol] => w-hydroxyl arachidonic acid [extracellular]
- VMH r2346: w-hydroxyl arachidonic acid [extracellular] => w-hydroxyl arachidonic acid [cytosol]
